Organism: Pseudomonas syringae pv. syringae (strain B728a)

Member: 7-cyano-7-deazaguanine synthase, gene queC (Psyr_1419), UniProt Q4ZWK2, EC 6.3.4.20
  7-carboxy-7-carbaguanine + NH4(+) + 2 ATP => 7-cyano-7-carbaguanine + 2 AMP + 2 diphosphate + 2 H(+) [RHEA:27982]
  7-carboxy-7-carbaguanine + ATP + H(+) => 7-carboxyadenylyl-7-carbaguanine + diphosphate [RHEA:85175]
  7-carboxyadenylyl-7-carbaguanine + NH4(+) => 7-amido-7-carbaguanine + AMP + 2 H(+) [RHEA:85179]
  7-amido-7-carbaguanine + ATP => 7-iminomethyladenylyl-7-carbaguanine + diphosphate [RHEA:85183]
  7-iminomethyladenylyl-7-carbaguanine => 7-cyano-7-carbaguanine + AMP + H(+) [RHEA:85187]
  Cofactors: Zn(2+)
  Function: Catalyzes the ATP-dependent conversion of 7-carboxy-7-deazaguanine (CDG) to 7-cyano-7-deazaguanine (preQ(0)).
  Evidence for the pathway: by sequence model

Pathway: 7-cyano-7-deazaguanine biosynthesis (purine metabolism) in Pseudomonas syringae pv. syringae (strain B728a).
